# POLR2A
Type: protein
Organism: Homo sapiens
Identifier: P24928
Protein name: DNA-directed RNA polymerase II subunit RPB1

Curated causal relations that act on it:
1. INTS4 (Integrator complex subunit 4) up-regulates the activity of POLR2A by binding.
  Evidence (PMID 16239144; Homo sapiens): The Integrator Complex Can Directly Associate with the C-Terminal Domain of RNA Polymerase II Largest Subunit
2. TFIID (complex: TAF4, TBP, TAF1, TAF6, TAF10, TAF5, TAF13, TAF11, TAF7, TAF12, TAF9, TAF3, TAF2, TAF8) up-regulates the activity of POLR2A by binding.
  Evidence (PMID 27096372; Homo sapiens): Our structures suggest that a primary function of TFIID during PIC assembly is the proper positioning of TBP on the upstream promoter, which ultimately determines the placement of Pol II relative to the TSS. The structures presented here offer a structural framework for understanding the complex mechanism underlying TFIID function, shedding new light into the overlapping roles of TFIID as both a coactivator and a general platform for PIC assembly in the coordination of transcription initiation.
3. CTDSP1 (Carboxy-terminal domain RNA polymerase II polypeptide A small phosphatase 1) up-regulates the activity of POLR2A by dephosphorylation at Ser1738 (SPSYSPTsPSYSPTS), Ser1651 (SPTSPSYsPTSPSYS), Ser1724 (SPSYSPTsPSYSPTS), Ser1665 (SPTSPSYsPTSPSYS), Ser1647 (SPSYSPTsPSYSPTS), Ser1766 (SPSYSPTsPSYSPTS), Ser1668 (SPSYSPTsPSYSPTS), Ser1616 (TPQSPSYsPTSPSYS), Ser1693 (SPTSPSYsPTSPSYS), Ser1644 (SPTSPSYsPTSPSYS), Ser1735 (SPTSPSYsPTSPSYS), Ser1787 (SPNYSPTsPSYSPTS), Ser1721 (SPTSPSYsPTSPSYS), Ser1784 (TPTSPNYsPTSPSYS), Ser1619 (SPSYSPTsPSYSPTS), Ser1654 (SPSYSPTsPSYSPTS), Ser1626 (SPSYSPTsPSYSPTS), Ser1717 (SPSYSPTsPSYSPTS), Ser1672 (SPTSPSYsPTSPSYS), Ser1763 (TPTSPSYsPTSPSYS), Ser1696 (SPSYSPTsPSYSPTS), Ser1714 (SPTSPSYsPTSPSYS), Ser1675 (SPSYSPTsPSYSPTS), Ser1623 (SPTSPSYsPTSPSYS).
  Evidence (PMID 22137580; in vitro): Phosphorylation and dephosphorylation of the C-terminal domain (CTD) of RNA polymerase II (Pol II) represent a critical regulatory checkpoint for transcription. Transcription initiation requires Fcp1/Scp1-mediated dephosphorylation of phospho-CTD.   This combined structure-function analysis discloses the residues in Scp1 involved in CTD binding and its preferential dephosphorylation of P.Ser5 of the CTD heptad repeat.
  Evidence (PMID 17157258; in vitro): Phosphorylation and dephosphorylation of the C-terminal domain (CTD) of RNA polymerase II (Pol II) represent a critical regulatory checkpoint for transcription. Transcription initiation requires Fcp1/Scp1-mediated dephosphorylation of phospho-CTD.   This combined structure-function analysis discloses the residues in Scp1 involved in CTD binding and its preferential dephosphorylation of P.Ser5 of the CTD heptad repeat.
4. RPAP2 (Putative RNA polymerase II subunit B1 CTD phosphatase RPAP2) up-regulates the activity of POLR2A by dephosphorylation at Ser1724 (SPSYSPTsPSYSPTS), Ser1672 (SPTSPSYsPTSPSYS), Ser1766 (SPSYSPTsPSYSPTS), Ser1647 (SPSYSPTsPSYSPTS), Ser1714 (SPTSPSYsPTSPSYS), Ser1787 (SPNYSPTsPSYSPTS), Ser1616 (TPQSPSYsPTSPSYS), Ser1693 (SPTSPSYsPTSPSYS), Ser1784 (TPTSPNYsPTSPSYS), Ser1738 (SPSYSPTsPSYSPTS), Ser1651 (SPTSPSYsPTSPSYS), Ser1654 (SPSYSPTsPSYSPTS), Ser1763 (TPTSPSYsPTSPSYS), Ser1626 (SPSYSPTsPSYSPTS), Ser1665 (SPTSPSYsPTSPSYS), Ser1623 (SPTSPSYsPTSPSYS), Ser1717 (SPSYSPTsPSYSPTS), Ser1721 (SPTSPSYsPTSPSYS), Ser1675 (SPSYSPTsPSYSPTS), Ser1668 (SPSYSPTsPSYSPTS), Ser1619 (SPSYSPTsPSYSPTS), Ser1644 (SPTSPSYsPTSPSYS), Ser1696 (SPSYSPTsPSYSPTS), Ser1735 (SPTSPSYsPTSPSYS).
  Evidence (PMID 22137580; Homo sapiens, HeLa cell): In addition, we show that RPAP2 is a CTD Ser5 phosphatase. Taken together, our results indicate that during transcription of snRNA genes, Ser7 phosphorylation facilitates recruitment of RPAP2, which in turn both recruits Integrator and dephosphorylates Ser5. The Pol II CTD is first phosphorylated on Ser5 and then on Ser7 by CDK7. RPAP2 associates with the Pol II CTD after Ser7 phosphorylation and tethers a subcomplex of Integrator to snRNA genes. RPAP2 dephosphorylates Ser5P of the CTD, facilitating transcription and the subsequent recruitment of the Int11 catalytic subunit of Integrator
5. SSU72 (RNA polymerase II subunit A C-terminal domain phosphatase SSU72) up-regulates the activity of POLR2A by dephosphorylation at Ser1616 (TPQSPSYsPTSPSYS), Ser1735 (SPTSPSYsPTSPSYS), Ser1619 (SPSYSPTsPSYSPTS), Ser1623 (SPTSPSYsPTSPSYS), Ser1717 (SPSYSPTsPSYSPTS), Ser1763 (TPTSPSYsPTSPSYS), Ser1651 (SPTSPSYsPTSPSYS), Ser1738 (SPSYSPTsPSYSPTS), Ser1787 (SPNYSPTsPSYSPTS), Ser1668 (SPSYSPTsPSYSPTS), Ser1644 (SPTSPSYsPTSPSYS), Ser1654 (SPSYSPTsPSYSPTS), Ser1696 (SPSYSPTsPSYSPTS), Ser1672 (SPTSPSYsPTSPSYS), Ser1721 (SPTSPSYsPTSPSYS), Ser1714 (SPTSPSYsPTSPSYS), Ser1626 (SPSYSPTsPSYSPTS), Ser1784 (TPTSPNYsPTSPSYS), Ser1647 (SPSYSPTsPSYSPTS), Ser1766 (SPSYSPTsPSYSPTS), Ser1693 (SPTSPSYsPTSPSYS), Ser1675 (SPSYSPTsPSYSPTS), Ser1724 (SPSYSPTsPSYSPTS), Ser1665 (SPTSPSYsPTSPSYS).
  Evidence (PMID 15125841; in vitro): Phosphorylation of serine-2 (S2) and serine-5 (S5) of the C-terminal domain (CTD) of RNA polymerase II (RNAP II) is a dynamic process that regulates the transcription cycle and coordinates recruitment of RNA processing factors. The Fcp1 CTD phosphatase catalyzes dephosphorylation of S2-P.  Depletion of Ssu72 impairs transcription in vitro
6. BRD4 (Bromodomain-containing protein 4) up-regulates POLR2A by phosphorylation at Ser1616 (TPQSPSYsPTSPSYS).
  Evidence (PMID 22509028; Homo sapiens, breast cancer cell, leukemia cell, lymphoma cell): We report that brd4 is an atypical kinase that binds to the carboxyl-terminal domain (ctd) of rna polymerase ii and directly phosphorylates its serine 2 (ser2) sites both in vitro and in vivo under conditions where other ctd kinases are inactive. our findings may provide a mechanistic basis for several functional studies that showed that loss of brd4 causes transcription termination and embryonic lethality
7. CDK12 (Cyclin-dependent kinase 12) up-regulates POLR2A by phosphorylation at Ser1861 (TPTSPKYsPTSPKYS), Ser1941 (SPKGSTYsPTSPGYS), Ser1889 (SPTTPKYsPTSPTYS), Ser1882 (SPTSPTYsPTTPKYS), Ser1917 (SPTSPTYsPTSPKYS), Ser1910 (TPTSPKYsPTSPTYS), Ser1948 (SPTSPGYsPTSPTYS), Ser1868 (SPTSPKYsPTSPKYS), Ser1931 (SPTSPTYsPTSPKGS), Ser1896 (SPTSPTYsPTSPVYT), Ser1924 (SPTSPKYsPTSPTYS), Ser1875 (SPTSPKYsPTSPTYS).
  Evidence (PMID 22012619; Homo sapiens): Cyck/cdk12 can activate transcription and phosphorylate ser2 in the ctd of rnapii / phosphorylation of serine at position 2 (ser2) is thought to be responsible for productive transcriptional elongation and synthesis of full-length mature mrna
8. CDK12 (Cyclin-dependent kinase 12) up-regulates the activity of POLR2A by phosphorylation at Ser1878 (SPKYSPTsPTYSPTT).
  Evidence (PMID 22012619; Homo sapiens): Cyck/cdk12 can activate transcription and phosphorylate ser2 in the ctd of rnapii / phosphorylation of serine at position 2 (ser2) is thought to be responsible for productive transcriptional elongation and synthesis of full-length mature mrna
9. CDK13 (Cyclin-dependent kinase 13) up-regulates the activity of POLR2A by phosphorylation at Ser1693 (SPTSPSYsPTSPSYS), Ser1948 (SPTSPGYsPTSPTYS), Ser1882 (SPTSPTYsPTTPKYS), Ser1721 (SPTSPSYsPTSPSYS), Ser1665 (SPTSPSYsPTSPSYS), Ser1924 (SPTSPKYsPTSPTYS), Ser1763 (TPTSPSYsPTSPSYS), Ser1917 (SPTSPTYsPTSPKYS), Ser1868 (SPTSPKYsPTSPKYS), Ser1651 (SPTSPSYsPTSPSYS), Ser1735 (SPTSPSYsPTSPSYS), Ser1644 (SPTSPSYsPTSPSYS), Ser1861 (TPTSPKYsPTSPKYS), Ser1784 (TPTSPNYsPTSPSYS), Ser1623 (SPTSPSYsPTSPSYS), Ser1875 (SPTSPKYsPTSPTYS), Ser1878 (SPKYSPTsPTYSPTT), Ser1931 (SPTSPTYsPTSPKGS), Ser1910 (TPTSPKYsPTSPTYS), Ser1672 (SPTSPSYsPTSPSYS), Ser1896 (SPTSPTYsPTSPVYT), Ser1941 (SPKGSTYsPTSPGYS), Ser1616 (TPQSPSYsPTSPSYS), Ser1889 (SPTTPKYsPTSPTYS), Ser1714 (SPTSPSYsPTSPSYS).
  Evidence (PMID 32917631; Homo sapiens, BTO:0006413; Ser2 in CTD of PolII): Together, these studies demonstrate the important, yet largely redundant, role for CDK12 and CDK13 for the regulation of POLII CTD phosphorylation at multiple residues, as well as the global role for both of these kinases in regulating POLII occupancy across the genome. CDK12 and CDK13 are thus evolutionarily related and structurally similar kinases, and biochemical assays have demonstrated that both have POLII C-terminal domain (CTD) kinase activity and the ability to phosphorylate the Ser2 residue of the repetitive CTD heptad sequence
10. CDK9 (Cyclin-dependent kinase 9) up-regulates POLR2A by phosphorylation at Ser1924 (SPTSPKYsPTSPTYS), Ser1735 (SPTSPSYsPTSPSYS), Ser1910 (TPTSPKYsPTSPTYS), Ser1948 (SPTSPGYsPTSPTYS), Ser1875 (SPTSPKYsPTSPTYS), Ser1784 (TPTSPNYsPTSPSYS), Ser1941 (SPKGSTYsPTSPGYS), Ser1616 (TPQSPSYsPTSPSYS), Ser1861 (TPTSPKYsPTSPKYS), Ser1889 (SPTTPKYsPTSPTYS), Ser1665 (SPTSPSYsPTSPSYS), Ser1896 (SPTSPTYsPTSPVYT), Ser1931 (SPTSPTYsPTSPKGS), Ser1714 (SPTSPSYsPTSPSYS), Ser1763 (TPTSPSYsPTSPSYS), Ser1644 (SPTSPSYsPTSPSYS), Ser1882 (SPTSPTYsPTTPKYS), Ser1672 (SPTSPSYsPTSPSYS), Ser1868 (SPTSPKYsPTSPKYS), Ser1623 (SPTSPSYsPTSPSYS), Ser1693 (SPTSPSYsPTSPSYS), Ser1917 (SPTSPTYsPTSPKYS), Ser1721 (SPTSPSYsPTSPSYS), Ser1651 (SPTSPSYsPTSPSYS).
  Evidence (PMID 24385927; Homo sapiens): Cyclin-dependent kinase 9 (cdk9) promotes elongation by rna polymerase ii (rnapii), mrna processing, and co-transcriptional histone modification. Cdk9 phosphorylates multiple targets, including the conserved rnapii elongation factor spt5 and rnapii itself
  Evidence (PMID 24385927; Homo sapiens): Cyclin-dependent kinase 9 (cdk9) promotes elongation by rna polymerase ii (rnapii), mrna processing, and co-transcriptional histone modification. Cdk9 phosphorylates multiple targets, including the conserved rnapii elongation factor spt5 and rnapii itself. Cellular kinase cdk9 phosphorylates serine-2 in the c-terminal domain (ctd) of rnap ii
11. CDK9 (Cyclin-dependent kinase 9) up-regulates the activity of POLR2A by phosphorylation at Ser1878 (SPKYSPTsPTYSPTT).
  Evidence (PMID 24385927; Homo sapiens): Cyclin-dependent kinase 9 (cdk9) promotes elongation by rna polymerase ii (rnapii), mrna processing, and co-transcriptional histone modification. Cdk9 phosphorylates multiple targets, including the conserved rnapii elongation factor spt5 and rnapii itself
12. CyclinK/CDK12 (complex: CCNK, CDK12) up-regulates the activity of POLR2A by phosphorylation at Ser1941 (SPKGSTYsPTSPGYS), Ser1875 (SPTSPKYsPTSPTYS), Ser1665 (SPTSPSYsPTSPSYS), Ser1861 (TPTSPKYsPTSPKYS), Ser1931 (SPTSPTYsPTSPKGS), Ser1623 (SPTSPSYsPTSPSYS), Ser1721 (SPTSPSYsPTSPSYS), Ser1889 (SPTTPKYsPTSPTYS), Ser1948 (SPTSPGYsPTSPTYS), Ser1714 (SPTSPSYsPTSPSYS), Ser1882 (SPTSPTYsPTTPKYS), Ser1693 (SPTSPSYsPTSPSYS), Ser1735 (SPTSPSYsPTSPSYS), Ser1651 (SPTSPSYsPTSPSYS), Ser1910 (TPTSPKYsPTSPTYS), Ser1917 (SPTSPTYsPTSPKYS), Ser1878 (SPKYSPTsPTYSPTT), Ser1868 (SPTSPKYsPTSPKYS), Ser1672 (SPTSPSYsPTSPSYS), Ser1896 (SPTSPTYsPTSPVYT), Ser1644 (SPTSPSYsPTSPSYS), Ser1763 (TPTSPSYsPTSPSYS), Ser1784 (TPTSPNYsPTSPSYS), Ser1616 (TPQSPSYsPTSPSYS), Ser1924 (SPTSPKYsPTSPTYS).
  Evidence (PMID 32917631; Homo sapiens, BTO:0006413; Ser2 in CTD of PolII): Together, these studies demonstrate the important, yet largely redundant, role for CDK12 and CDK13 for the regulation of POLII CTD phosphorylation at multiple residues, as well as the global role for both of these kinases in regulating POLII occupancy across the genome. CDK12 and CDK13 are thus evolutionarily related and structurally similar kinases, and biochemical assays have demonstrated that both have POLII C-terminal domain (CTD) kinase activity and the ability to phosphorylate the Ser2 residue of the repetitive CTD heptad sequence
13. CyclinK/CDK13 (complex: CCNK, CDK13) up-regulates the activity of POLR2A by phosphorylation at Ser1868 (SPTSPKYsPTSPKYS), Ser1616 (TPQSPSYsPTSPSYS), Ser1931 (SPTSPTYsPTSPKGS), Ser1651 (SPTSPSYsPTSPSYS), Ser1665 (SPTSPSYsPTSPSYS), Ser1941 (SPKGSTYsPTSPGYS), Ser1896 (SPTSPTYsPTSPVYT), Ser1917 (SPTSPTYsPTSPKYS), Ser1644 (SPTSPSYsPTSPSYS), Ser1924 (SPTSPKYsPTSPTYS), Ser1735 (SPTSPSYsPTSPSYS), Ser1672 (SPTSPSYsPTSPSYS), Ser1623 (SPTSPSYsPTSPSYS), Ser1882 (SPTSPTYsPTTPKYS), Ser1948 (SPTSPGYsPTSPTYS), Ser1721 (SPTSPSYsPTSPSYS), Ser1889 (SPTTPKYsPTSPTYS), Ser1875 (SPTSPKYsPTSPTYS), Ser1763 (TPTSPSYsPTSPSYS), Ser1693 (SPTSPSYsPTSPSYS), Ser1878 (SPKYSPTsPTYSPTT), Ser1714 (SPTSPSYsPTSPSYS), Ser1784 (TPTSPNYsPTSPSYS), Ser1910 (TPTSPKYsPTSPTYS), Ser1861 (TPTSPKYsPTSPKYS).
  Evidence (PMID 32917631; Homo sapiens, BTO:0006413; Ser2 in CTD of PolII): Together, these studies demonstrate the important, yet largely redundant, role for CDK12 and CDK13 for the regulation of POLII CTD phosphorylation at multiple residues, as well as the global role for both of these kinases in regulating POLII occupancy across the genome. CDK12 and CDK13 are thus evolutionarily related and structurally similar kinases, and biochemical assays have demonstrated that both have POLII C-terminal domain (CTD) kinase activity and the ability to phosphorylate the Ser2 residue of the repetitive CTD heptad sequence
14. P-TEFb (complex: CCNT1, CDK9) up-regulates the activity of POLR2A by phosphorylation.
  Evidence (PMID 32048991; Homo sapiens): Phosphorylation of Pol II CTD by positive transcription elongation factor b (P-TEFb) is a necessary precursor event that enables productive transcription elongation. To perform this task, Pol II needs to be activated by a complex of proteins called P-TEFb; however, P-TEFb is usually found in an inactive form held by another group of proteins. Yet, it is unclear how P-TEFb is released and allowed to activate Pol II.
15. TFIIH (complex: ERCC2, ERCC3, GTF2H1, GTF2H2, GTF2H3, GTF2H2C, GTF2H5, GTF2H4, CAK complex) up-regulates the activity of POLR2A by phosphorylation at Ser1717 (SPSYSPTsPSYSPTS), Ser1626 (SPSYSPTsPSYSPTS), Ser1787 (SPNYSPTsPSYSPTS), Ser1675 (SPSYSPTsPSYSPTS), Ser1864 (SPKYSPTsPKYSPTS), Ser1738 (SPSYSPTsPSYSPTS), Ser1899 (SPTYSPTsPVYTPTS), Ser1882 (SPTSPTYsPTTPKYS), Ser1951 (SPGYSPTsPTYSLTS), Ser1766 (SPSYSPTsPSYSPTS), Ser1934 (SPTYSPTsPKGSTYS), Ser1920 (SPTYSPTsPKYSPTS), Ser1654 (SPSYSPTsPSYSPTS), Ser1724 (SPSYSPTsPSYSPTS), Ser1619 (SPSYSPTsPSYSPTS), Ser1668 (SPSYSPTsPSYSPTS), Ser1647 (SPSYSPTsPSYSPTS), Ser1913 (SPKYSPTsPTYSPTS), Ser1892 (TPKYSPTsPTYSPTS), Ser1944 (GSTYSPTsPGYSPTS), Ser1696 (SPSYSPTsPSYSPTS), Ser1927 (SPKYSPTsPTYSPTS), Ser1871 (SPKYSPTsPKYSPTS).
  Evidence (PMID 24746699; Homo sapiens): After PIC formation, Pol II initiates mRNA synthesis, but productive transcription requires Pol II to escape from the PIC and transit into transcription elongation. The transition between initiation and elongation is associated with phosphorylation at the serine 5 (Ser5) residues within the hepta-peptide repeats in the C-terminal domain (CTD) of the largest Pol II subunit. Ser5 phosphorylation is mediated primarily by Kin28, the kinase subunit of the general transcription factor TFIIH
16. PHF3 (PHD finger protein 3) down-regulates the activity of POLR2A by binding; target modified by phosphorylation:Ser1594.
  Evidence (PMID 34667177; Homo sapiens, HEK-293 cell): PHF3 interacts with RNA polymerase II through the SPOC domain. PHF3 negatively regulates mRNA levels. Here, we identify PHD-finger protein 3 (PHF3) as a regulator of transcription and mRNA stability that docks onto Pol II CTD through its SPOC domain. Our data suggest that PHF3 acts as a prominent effector of neuronal gene regulation by bridging transcription with mRNA decay. PHF3 SPOC preferentially binds RNA Pol II CTD phosphorylated on Serine-2
17. CDK7 (Cyclin-dependent kinase 7) down-regulates POLR2A by phosphorylation at Ser1766 (SPSYSPTsPSYSPTS), Ser1899 (SPTYSPTsPVYTPTS), Ser1882 (SPTSPTYsPTTPKYS), Ser1871 (SPKYSPTsPKYSPTS), Ser1675 (SPSYSPTsPSYSPTS), Ser1944 (GSTYSPTsPGYSPTS), Ser1927 (SPKYSPTsPTYSPTS), Ser1647 (SPSYSPTsPSYSPTS), Ser1913 (SPKYSPTsPTYSPTS), Ser1951 (SPGYSPTsPTYSLTS), Ser1892 (TPKYSPTsPTYSPTS), Ser1724 (SPSYSPTsPSYSPTS), Ser1717 (SPSYSPTsPSYSPTS), Ser1738 (SPSYSPTsPSYSPTS), Ser1626 (SPSYSPTsPSYSPTS), Ser1654 (SPSYSPTsPSYSPTS), Ser1920 (SPTYSPTsPKYSPTS), Ser1934 (SPTYSPTsPKGSTYS), Ser1787 (SPNYSPTsPSYSPTS), Ser1619 (SPSYSPTsPSYSPTS), Ser1696 (SPSYSPTsPSYSPTS), Ser1668 (SPSYSPTsPSYSPTS), Ser1864 (SPKYSPTsPKYSPTS).
  Evidence (PMID 14662762; Homo sapiens): Although there is some inconsistency in the literature, it is generally thought that cdk7, a component of the transcription factor (tf) iih, is a major ser-5 kinase, whereas cdk9, a component of positive transcription elongation factor (p-tef) b, is a major ser-2 kinase within cells. These results suggest that subsequent to h2o2 treatment, the ser-5-phosphorylated form, but not the ser-2-phosphorylated form or the unphosphorylated form, is targeted for rapid proteasomal degradation through its ubiquitination.
18. ERK1/2 (protein family: MAPK3, MAPK1) down-regulates POLR2A by phosphorylation.
  Evidence (PMID 14662762; Homo sapiens; inferred from 70% family members): Erk1/2 are major ser-5 kinases after h2o2 treatment. These results suggest that subsequent to h2o2 treatment, the ser-5-phosphorylated form, but not the ser-2-phosphorylated form or the unphosphorylated form, is targeted for rapid proteasomal degradation through its ubiquitination.
19. Gbeta (protein family: GNB5, GNB3, GNB1, GNB2, GNB4) down-regulates POLR2A by phosphorylation.
  Evidence (PMID 14662762; Homo sapiens; inferred from 70% family members): Erk1/2 are major ser-5 kinases after h2o2 treatment. These results suggest that subsequent to h2o2 treatment, the ser-5-phosphorylated form, but not the ser-2-phosphorylated form or the unphosphorylated form, is targeted for rapid proteasomal degradation through its ubiquitination.
20. MAPK1 (Mitogen-activated protein kinase 1) down-regulates POLR2A by phosphorylation at Ser1944 (GSTYSPTsPGYSPTS), Ser1864 (SPKYSPTsPKYSPTS), Ser1626 (SPSYSPTsPSYSPTS), Ser1899 (SPTYSPTsPVYTPTS), Ser1951 (SPGYSPTsPTYSLTS), Ser1724 (SPSYSPTsPSYSPTS), Ser1927 (SPKYSPTsPTYSPTS), Ser1766 (SPSYSPTsPSYSPTS), Ser1892 (TPKYSPTsPTYSPTS), Ser1787 (SPNYSPTsPSYSPTS), Ser1654 (SPSYSPTsPSYSPTS), Ser1696 (SPSYSPTsPSYSPTS), Ser1920 (SPTYSPTsPKYSPTS), Ser1717 (SPSYSPTsPSYSPTS), Ser1913 (SPKYSPTsPTYSPTS), Ser1934 (SPTYSPTsPKGSTYS), Ser1619 (SPSYSPTsPSYSPTS), Ser1871 (SPKYSPTsPKYSPTS), Ser1738 (SPSYSPTsPSYSPTS), Ser1882 (SPTSPTYsPTTPKYS), Ser1675 (SPSYSPTsPSYSPTS), Ser1647 (SPSYSPTsPSYSPTS), Ser1668 (SPSYSPTsPSYSPTS).
  Evidence (PMID 14662762; Homo sapiens): Erk1/2 are major ser-5 kinases after h2o2 treatment. These results suggest that subsequent to h2o2 treatment, the ser-5-phosphorylated form, but not the ser-2-phosphorylated form or the unphosphorylated form, is targeted for rapid proteasomal degradation through its ubiquitination.
21. MAPK3 (Mitogen-activated protein kinase 3) down-regulates POLR2A by phosphorylation at Ser1899 (SPTYSPTsPVYTPTS), Ser1717 (SPSYSPTsPSYSPTS), Ser1787 (SPNYSPTsPSYSPTS), Ser1934 (SPTYSPTsPKGSTYS), Ser1951 (SPGYSPTsPTYSLTS), Ser1864 (SPKYSPTsPKYSPTS), Ser1619 (SPSYSPTsPSYSPTS), Ser1647 (SPSYSPTsPSYSPTS), Ser1738 (SPSYSPTsPSYSPTS), Ser1882 (SPTSPTYsPTTPKYS), Ser1626 (SPSYSPTsPSYSPTS), Ser1920 (SPTYSPTsPKYSPTS), Ser1927 (SPKYSPTsPTYSPTS), Ser1766 (SPSYSPTsPSYSPTS), Ser1892 (TPKYSPTsPTYSPTS), Ser1654 (SPSYSPTsPSYSPTS), Ser1944 (GSTYSPTsPGYSPTS), Ser1668 (SPSYSPTsPSYSPTS), Ser1913 (SPKYSPTsPTYSPTS), Ser1696 (SPSYSPTsPSYSPTS), Ser1871 (SPKYSPTsPKYSPTS), Ser1724 (SPSYSPTsPSYSPTS), Ser1675 (SPSYSPTsPSYSPTS).
  Evidence (PMID 14662762; Homo sapiens): Erk1/2 are major ser-5 kinases after h2o2 treatment. These results suggest that subsequent to h2o2 treatment, the ser-5-phosphorylated form, but not the ser-2-phosphorylated form or the unphosphorylated form, is targeted for rapid proteasomal degradation through its ubiquitination.
22. TFIIH (complex: ERCC2, ERCC3, GTF2H1, GTF2H2, GTF2H3, GTF2H2C, GTF2H5, GTF2H4, CAK complex) destabilizes POLR2A by phosphorylation at Ser1654 (SPSYSPTsPSYSPTS), Ser1871 (SPKYSPTsPKYSPTS), Ser1944 (GSTYSPTsPGYSPTS), Ser1766 (SPSYSPTsPSYSPTS), Ser1934 (SPTYSPTsPKGSTYS), Ser1951 (SPGYSPTsPTYSLTS), Ser1927 (SPKYSPTsPTYSPTS), Ser1696 (SPSYSPTsPSYSPTS), Ser1787 (SPNYSPTsPSYSPTS), Ser1626 (SPSYSPTsPSYSPTS), Ser1913 (SPKYSPTsPTYSPTS), Ser1864 (SPKYSPTsPKYSPTS), Ser1619 (SPSYSPTsPSYSPTS), Ser1738 (SPSYSPTsPSYSPTS), Ser1882 (SPTSPTYsPTTPKYS), Ser1668 (SPSYSPTsPSYSPTS), Ser1899 (SPTYSPTsPVYTPTS), Ser1920 (SPTYSPTsPKYSPTS), Ser1647 (SPSYSPTsPSYSPTS), Ser1724 (SPSYSPTsPSYSPTS), Ser1717 (SPSYSPTsPSYSPTS), Ser1675 (SPSYSPTsPSYSPTS), Ser1892 (TPKYSPTsPTYSPTS).
  Evidence (PMID 14662762; Homo sapiens): Although there is some inconsistency in the literature, it is generally thought that cdk7, a component of the transcription factor (tf) iih, is a major ser-5 kinase, whereas cdk9, a component of positive transcription elongation factor (p-tef) b, is a major ser-2 kinase within cells. These results suggest that subsequent to h2o2 treatment, the ser-5-phosphorylated form, but not the ser-2-phosphorylated form or the unphosphorylated form, is targeted for rapid proteasomal degradation through its ubiquitination.
23. WWP2 (NEDD4-like E3 ubiquitin-protein ligase WWP2) down-regulates the quantity of POLR2A by ubiquitination.
  Evidence (PMID 31048545; Homo sapiens, U2-OS cell): WWP2 ubiquitylates RNA polymerase II for DNA-PK-dependent transcription arrest and repair at DNA breaks In response to DSBs, WWP2 targets the RNAPII subunit RPB1 for K48-linked ubiquitylation, thereby driving DNA-PK- and proteasome-dependent eviction of RNAPII.